Urea
Fundulus heteroclitus, Comparative Toxicogenomics Database, MeSH D014508

Interactions in context:
- AQP3A protein results in increased transport of Urea (PMID 22323512)
